Glycerophosphodiesters (cpd27183) in ModelSEED biochemistry

formula C3H7O6PR, charge -1; SMILES *OP(=O)([O-])OC[C@H](O)CO

Synonyms: a glycerophosphodiester; glycerol-3-P-OR; glycerophosphodiester

MetaCyc Glycerophosphodiesters

Formed in:
- H2O [inside] + ATP [inside] + Glycerophosphodiesters [outside] => ADP [inside] + Phosphate [inside] + H+ [inside] + Glycerophosphodiesters [inside] (rxn46666)
- H2O + Lysophospholipids <=> Carboxylates + Glycerophosphodiesters (rxn57054)
Consumed in:
- H2O + Glycerophosphodiesters <=> H+ + Glycerol-3-phosphate + Alcohols (rxn19868, EC 3.1.4.46)